The ATP-binding Cassette (ABC) Superfamily (TC 3.A.1) (part 3 of 20)
============================================================

Transporter Classification Database family. Class 3: Primary Active Transporters; subclass 3.A: P-P-bond-hydrolysis-driven transporters. Superfamily: AAA-ATPase Superfamily. 1075 transport systems.

3.A.1.2.23  ABC sugar transporter, FruEFGK, important for the probiotic effect of Bifidobacterium longum and involved in producing acetate (Fukuda et al. 2012). The system is specific for fructose (highest affinity) ribose and xylose. All three sugars induce the system (Wei et al. 2012).
Example: Sugar transporter of Bifidobacterium longum BL0033 of 327 aas (R) (Q8G848) BL0034 of 513 aas (C) (Q8G847) BL0035 of 356 aas (M) (Q8G846) BL0036 of 340 aas (M) (Q8G845) [Bacteria, Actinobacteria]
Substrates: aldehydo-D-xylose, D-ribose, D-fructose
Proteins: fruE (Q8G848) - Fructose import binding protein FruE - Bifidobacterium longum (strain NCC 2705) - 1 TMS; fruK (Q8G847) - Fructose import ATP-binding protein FruK - Bifidobacterium longum (strain NCC 2705); fruF (Q8G846) - Fructose import permease protein FruF - Bifidobacterium longum (strain NCC 2705) - 8 TMS; fruG (Q8G845) - Fructose import permease protein FruG - Bifidobacterium longum (strain NCC 2705) - 8 TMS

3.A.1.2.24  XylFGH downstream of characterized transcriptional regulator, ROK7B7 (Sco6008); XylF (Sco6009); XylG (Sco6010); XylH (Sco6011)) (Świątek et al. 2013).
Example: XylFGH of Streptomyces coelicolor XylF (R) XylG (C) XylH (M; 12 TMSs) [Bacteria, Actinobacteria]
Substrates: UDP-sugar
Proteins: O50503 - Solute-binding protein - Streptomyces coelicolor (strain ATCC BAA-471 / A3(2) / M145) - 1 TMS; O50504 - Probable ABC-transport system ATP binding protein - Streptomyces coelicolor (strain ATCC BAA-471 / A3(2) / M145); O50505 - Probable ABC-type transmembrane transport protein - Streptomyces coelicolor (strain ATCC BAA-471 / A3(2) / M145) - 12 TMS

3.A.1.2.25  Putative sugar uptake porter, YtfQRT/YjfF (Moussatova et al. 2008).
Example: YtfQRT/YjfF of E. coli YtfQ (R) YtfR (C) YtfT (M) YjfF (M) [Bacteria, Proteobacteria]
Substrates: UDP-sugar
Proteins: ytfQ (P39325) - Galactofuranose-binding protein YtfQ - Escherichia coli (strain K12) - 1 TMS - Periplasm; ytfR (Q6BEX0) - Galactofuranose transporter ATP-binding protein YtfR - Escherichia coli (strain K12); ytfT (P39328) - Galactofuranose transporter permease protein YtfT - Escherichia coli (strain K12) - 10 TMS - Cell inner membrane / Multi-pass membrane protein; yjfF (P37772) - Inner membrane ABC transporter permease protein YjfF - Escherichia coli (strain K12) - 9 TMS - Cell inner membrane / Multi-pass membrane protein
Structures: 2VK2

3.A.1.2.26  Xylose transporter, XylFGH (XylF (R), 359 aas; XylG (C), 525 aas; XylH (M), 389 aas. Controlled by a 3 component sensor kinase/response regulator system (XylFII, sensor, A6LW07; LytS, SK, A6LW08; YesN, RR, A6LW09) (Sun et al. 2015). The XylFII-LytS complex provides the molecular basis for D-xylose utilization and metabolic modification (Li et al. 2017).
Example: XylFGH of Clostridium beijerinckii XylF (R) XylG (C) XylH (M; 12 TMSs) [Bacteria, Firmicutes]
Substrates: xylose
Proteins: A6LW10 - D-xylose ABC transporter, periplasmic substrate-binding protein - Clostridium beijerinckii (strain ATCC 51743 / NCIMB 8052) - 1 TMS; A6LW11 - Xylose import ATP-binding protein XylG - Clostridium beijerinckii (strain ATCC 51743 / NCIMB 8052) - Cell membrane / Peripheral membrane protein; A6LW12 - Monosaccharide-transporting ATPase - Clostridium beijerinckii (strain ATCC 51743 / NCIMB 8052) - 12 TMS

3.A.1.2.27  Sugar (pentose?) transport system, YphDEF
Example: YphDEF of E. coli YphD (M) 332 aas, 10 TMSs YphE (C) 503 aas YphF (R) 327 aas [Bacteria, Proteobacteria]
Substrates: UDP-sugar
Proteins: yphD (P77315) - Probable ABC transporter permease protein YphD - Escherichia coli (strain K12) - 10 TMS; yphE (P77509) - Uncharacterized ABC transporter ATP-binding protein YphE - Escherichia coli (strain K12); yphF (P77269) - ABC transporter periplasmic-binding protein YphF - Escherichia coli (strain K12) - 1 TMS

3.A.1.2.28  Riboflavin uptake ABC transporter, RfuABCD. The periplasmic binding protein (RfuA) has been crystallized at 1.3 Å resolution with riboflavin bound (Deka et al. 2013). Similar systems are found in other spirochetes such as Treponema denticola, and Borrelia burgdorferi (Deka et al. 2013).
Example: RfuABCD of Treponema pallidum RfuA, R, 343 aas and 1 N-terminal TMS RfuB, C, 586 aas and 0 TMSs RfuC, M, 377 aas and 9 or 10 TMSs RfuD, M, 313 aas and 9 TMSs (may be N-terminally truncated) [Bacteria, Spirochaetes]
Substrates: riboflavin
Proteins: R9UW99 - ABC superfamily ATP binding cassette transporter, membrane protein - Treponema pallidum (strain Nichols); R9USS2 - Sugar ABC superfamily ATP binding cassette transporter, ABC protein - Treponema pallidum (strain Nichols) - 3 TMS; rfuC (O83323) - Probable riboflavin import permease protein RfuC - Treponema pallidum (strain DSM 117211 / Nichols) - 9 TMS; rfuD (O83324) - Probable riboflavin import permease protein RfuD - Treponema pallidum (strain DSM 117211 / Nichols) - 9 TMS

3.A.1.2.29  High affinity fructose uptake porter, FrtABC, Km (fructose) = ~100μM; expression of the frtABC operon is regulated by the product of the upstream gene, frtR, FrtR, a LacI/GalR-type repressor that allows activation in the presence of fructose (Ungerer et al. 2008). When FruR is eliminated, the cells become hypersensitive to fructose, and the level of fruABC expression is much higher than in the presence of wild type cells grown on fructose (Ungerer et al. 2008).
Example: FrtABC of Anabaena (Nostoc) variabilis FrtA, Ava2171, Q3MB45, 341 aas with 1 N-terminal TMS (R) FrtB, Ava2172, Q3MB44, 517 aas and 0 TMSs (C) FrtC, Ava2173, Q3MB43, 332 aas and 8 TMSs (M) [Bacteria, Cyanobacteria]
Substrates: keto-D-fructose
Proteins: Q3MB45 - Monosaccharide ABC transporter substrate-binding protein, CUT2 family - Anabaena variabilis (strain ATCC 29413 / PCC 7937) - 1 TMS; rbsA (Q3MB44) - Ribose import ATP-binding protein RbsA - Trichormus variabilis (strain ATCC 29413 / PCC 7937) (Anabaena variabilis) - 1 TMS; Q3MB43 - Inner-membrane translocator - Anabaena variabilis (strain ATCC 29413 / PCC 7937) - 8 TMS

3.A.1.2.30  3-component ABC-type putative general nucleoside uptake porter consisting of a receptor, a putative lipoprotein with two N- and C-terminal TMSs (R; 405 aas), an integral membrane protein of about 20 TMSs in a 1 + 4 (tight) + 4 (loose) +2 +1 + 4 (tight) +4 (loose) TMS arrangement (M; 864 aas), and a cytoplasmic ATPase (C; 563 aas). It appears that the membrane protein contains a 9 (or 10) TMS repeat unit, and that there are two extra TMSs separating the two repeat units. These are homologous to the two membrane constituents of TC# 3.A.1.2.17.
Example: ABC uptake porter of Candidatus Heimdallarchaeota OLS24537, R OLS24538, C OLS24539, M [Archaea, Candidatus Heimdallarchaeota]
Proteins: OLS24537 - OLS24537.1 Membrane lipoprotein TmpC precursor - Candidatus Heimdallarchaeota archaeon LC_3 - 4 TMS; OLS24538 - OLS24538.1 Ribose import ATP-binding protein RbsA - Candidatus Heimdallarchaeota archaeon LC_3; OLS24539 - OLS24539.1 hypothetical protein HeimC3_19690 - Candidatus Heimdallarchaeota archaeon LC_3 - 22 TMS

3.A.1.2.31  Putative purine porter with 4 components (Chandravanshi et al. 2019).
Example: Putative purine porter of Thermus thermophilus R, 379 aas and 1 TMS (Q5SIR3) M, 277 aas and 9 TMSs (Q5SIR2) M, 349 aas and 8 - 10 TMSs (Q5SIR1) C, 489 aas and 0 TMSs (Q5SIR0) [Bacteria, Deinococcus-Thermus]
Substrates: purine
Proteins: TTH_RS06590 (Q5SIR3) - Uncharacterized protein - Thermus thermophilus (strain HB8 / ATCC 27634 / DSM 579); TTH_RS06595 (Q5SIR2) - Sugar ABC transporter, permease protein - Thermus thermophilus (strain HB8 / ATCC 27634 / DSM 579) - 9 TMS; TTH_RS06600 (Q5SIR1) - Sugar ABC transporter, permease protein - Thermus thermophilus (strain HB8 / ATCC 27634 / DSM 579) - 8 TMS; TTH_RS06605 (Q5SIR0) - Sugar ABC transporter, ATP-binding protein - Thermus thermophilus (strain HB8 / ATCC 27634 / DSM 579)

3.A.1.2.32  ABC-type putative arabinose transport system, AraEGHP. The genes encoding this system are found within a large gene cluster including many arabinose/pentose metabolic enzymes, a sensor kinase/response regulator pair, and an ABC uptake system specific for araino-oligosaccharides of 2 to 8 sugar units (TC# 3.A.1.1.57) (Lansky et al. 2020).
Example: AraEGHP of Geobacillus stearothermophilus (Bacillus stearothermophilus) AraE, R, B3EYL8 AraG, C, ATPase, B3EYM1 AraH, M, B3EYM2 AraP, R, B3EYL5 [Bacteria, Terrabacteria group]
Substrates: arabinose
Proteins: B3EYM2 - L-arabinose membrane permease - Geobacillus stearothermophilus - 12 TMS; B3EYL8 - Sugar binding protein - Geobacillus stearothermophilus - 1 TMS; B3EYM1 - L-arabinose transport ATP-binding protein - Geobacillus stearothermophilus; B3EYL5 - Arabinose binding protein - Geobacillus stearothermophilus - 1 TMS

3.A.1.2.33  XylFGH of T. ethanolicus (Erbeznik et al. 2004).
Example: 3.A.1.3: The Polar Amino Acid Uptake Transporter (PAAT) Family [Bacteria, Terrabacteria group, XylFGH of Thermoanaerobacter ethanolicus (Clostridium thermohydrosulfuricum), a thermophilic, anaerobic, ethanol-producing eubacterium XylF (R), 366 aas XylG (C),507 aas XylH (M)388 aas and 12 TMSs.]
Substrates: xylose
Proteins: Q6VMN3 - Xylose ABC transport permease - Thermoanaerobacter ethanolicus - 12 TMS; O68456 - D-xylose-binding protein - Thermoanaerobacter ethanolicus - 1 TMS; A4ZYU2 - ABC transporter-related protein - Thermoanaerobacter ethanolicus JW 200 - 1 TMS

Subfamily 3.A.1.3: The Polar Amino Acid Uptake Transporter (PAAT) Family

3.A.1.3.1  Histidine; arginine/lysine/ornithine porterProteobacteriaHisJ (histidine receptor)-ArgT (arg/lys/orn receptor)-HisMPQ of Salmonella typhimurium HisJ (R) ArgT (R) HisM (M) HisQ (M) HisP (C)
Substrates: lysine, ornithine, arginine, histidine
Proteins: hisP (P02915) - Histidine/lysine/arginine/ornithine transport ATP-binding protein HisP - Salmonella typhimurium (strain LT2 / SGSC1412 / ATCC 700720) - Cell inner membrane / Peripheral membrane protein; argT (P09551) - Lysine/arginine/ornithine-binding periplasmic protein - Escherichia coli (strain K12) - 1 TMS - Periplasm; hisM (P0A2I7) - Histidine/lysine/arginine/ornithine transport system permease protein HisM - Salmonella typhimurium (strain LT2 / SGSC1412 / ATCC 700720) - 5 TMS - Cell inner membrane / Multi-pass membrane protein; hisQ (P0A2I9) - Histidine/lysine/arginine/ornithine transport system permease protein HisQ - Salmonella typhimurium (strain LT2 / SGSC1412 / ATCC 700720) - 5 TMS - Cell inner membrane / Multi-pass membrane protein
Structures: 1B0U
PMIDs: 9205837, 9278503, 16738553, 3040734, 9298646, 7050725, 11677609, 1733937, 9872322
Pfam: PF00497, PF00528, PF00005

3.A.1.3.2  Glutamine porterProteobacteriaGlnHPQ of E. coli GlnH (R) GlnP (M) GlnQ (C)
Substrates: glutamine
Proteins: glnH (P0AEQ3) - Glutamine-binding periplasmic protein - Escherichia coli (strain K12) - Periplasm; glnP (P0AEQ6) - Glutamine transport system permease protein GlnP - Escherichia coli (strain K12) - 5 TMS - Cell inner membrane / Multi-pass membrane protein; glnQ (P10346) - Glutamine transport ATP-binding protein GlnQ - Escherichia coli (strain K12) - 1 TMS - Cell inner membrane / Peripheral membrane protein
Structures: 1GGG, 1WDN
PMIDs: 3027504, 8905232, 9278503, 16738553, 9298646, 8831790, 9571045, 15919996, 16079137
Pfam: PF00497, PF00528, PF00005

3.A.1.3.3  Arginine porterProteobacteriaArtI (arginine receptor #1)/ArtJ (arginine receptor #2)-ArtMQP of E. coli ArtP (C) ArtQ (M) ArtM (M) ArtJ (R) ArtI (R)
Substrates: arginine
Proteins: artP (P0AAF6) - Arginine transport ATP-binding protein ArtP - Escherichia coli (strain K12) - Cell inner membrane / Peripheral membrane protein; artM (P0AE30) - Arginine ABC transporter permease protein ArtM - Escherichia coli (strain K12) - 5 TMS - Cell inner membrane / Multi-pass membrane protein; artQ (P0AE34) - Arginine ABC transporter permease protein ArtQ - Escherichia coli (strain K12) - 5 TMS - Cell inner membrane / Multi-pass membrane protein; artI (P30859) - Putative ABC transporter arginine-binding protein 2 - Escherichia coli (strain K12) - 1 TMS - Periplasm; artJ (P30860) - ABC transporter arginine-binding protein 1 - Escherichia coli (strain K12) - 1 TMS - Periplasm
PMIDs: 8501075, 8905232, 9278503, 16738553, 8801422, 15919996, 9298646, 9600841
Pfam: PF00005, PF00528, PF00497

3.A.1.3.4  Glutamate/aspartate porterProteobacteriaGltIJKL of E. coli GltI (R) GltJ (M) GltK (M) GltL (C)
Substrates: glutamate(2-)
Proteins: gltL (P0AAG3) - Glutamate/aspartate import ATP-binding protein GltL - Escherichia coli (strain K12) - Cell inner membrane / Peripheral membrane protein; gltJ (P0AER3) - Glutamate/aspartate import permease protein GltJ - Escherichia coli (strain K12) - 5 TMS - Cell inner membrane / Multi-pass membrane protein; gltK (P0AER5) - Glutamate/aspartate import permease protein GltK - Escherichia coli (strain K12) - 5 TMS - Cell inner membrane / Multi-pass membrane protein; gltI (P37902) - Glutamate/aspartate import solute-binding protein - Escherichia coli (strain K12) - Periplasm
PMIDs: 8905232, 9278503, 16738553, 10493123, 1091635, 1091636, 15919996
Pfam: PF00497, PF00528, PF00005

3.A.1.3.5  Octopine porterProteobacteriaOccQMPT of Agrobacterium tumefaciens OccT (R) OccQ (M) OccM (M) OccP (C)
Substrates: D-octopine
Proteins: occP (P0A2V2) - Octopine permease ATP-binding protein P - Agrobacterium tumefaciens - Cell inner membrane / Peripheral membrane protein; occT (P0A4F8) - Octopine-binding periplasmic protein - Agrobacterium tumefaciens - 1 TMS - Periplasm; occQ (P0A4N5) - Octopine transport system permease protein OccQ - Agrobacterium tumefaciens - 5 TMS - Cell inner membrane / Multi-pass membrane protein; occM (P35114) - Octopine transport system permease protein OccM - Agrobacterium tumefaciens - 5 TMS - Cell inner membrane / Multi-pass membrane protein
Structures: 5ORE, 5ORG
PMIDs: 1655707, 1732218
Pfam: PF00497, PF00528, PF00005

3.A.1.3.6  Nopaline porterProteobacteriaNocQMPT of Agrobacterium tumefaciens NocT (R) NocQ (M) NocM (M) NocP (C)
Substrates: D-nopaline
Proteins: nocM (P35113) - Nopaline transport system permease protein NocM - Agrobacterium fabrum (strain C58 / ATCC 33970) (Agrobacterium tumefaciens (strain C58)) - 5 TMS - Cell inner membrane / Multi-pass membrane protein; nocP (P35116) - Nopaline permease ATP-binding protein P - Agrobacterium fabrum (strain C58 / ATCC 33970) (Agrobacterium tumefaciens (strain C58)) - Cell inner membrane / Peripheral membrane protein; nocQ (P35118) - Nopaline transport system permease protein NocQ - Agrobacterium fabrum (strain C58 / ATCC 33970) (Agrobacterium tumefaciens (strain C58)) - 5 TMS - Cell inner membrane / Multi-pass membrane protein; nocT (P35120) - Nopaline-binding periplasmic protein - Agrobacterium fabrum (strain C58 / ATCC 33970) (Agrobacterium tumefaciens (strain C58)) - 1 TMS - Periplasm
Structures: 4P0I, 4POW, 4POX, 4PP0, 5ITO, 5ITP, 5OT8, 5OT9, 5OTA, 5OTC, 5OVZ
PMIDs: 1732218, 11743193, 11743194
Pfam: PF00497, PF00528, PF00005

3.A.1.3.7  Glutamate/glutamine/aspartate/asparagine porterProteobacteriaBztABCD of Rhodobacter capsulatus BztA (R) BztB (M) BztC (M) BztD (CC)
Substrates: glutamate(2-), aspartate(2-), asparagine, glutamine
Proteins: bztA (Q52663) - Glutamate/glutamine/aspartate/asparagine-binding protein BztA - Rhodobacter capsulatus (strain ATCC BAA-309 / NBRC 16581 / SB1003) - 1 TMS - Periplasm; bztB (Q52664) - Glutamate/glutamine/aspartate/asparagine transport system permease protein BztB - Rhodobacter capsulatus (strain ATCC BAA-309 / NBRC 16581 / SB1003) - 8 TMS - Cell inner membrane / Multi-pass membrane protein; bztC (Q52665) - Glutamate/glutamine/aspartate/asparagine transport system permease protein BztC - Rhodobacter capsulatus (strain ATCC BAA-309 / NBRC 16581 / SB1003) - 10 TMS - Cell inner membrane / Multi-pass membrane protein; bztD (Q52666) - Glutamate/glutamine/aspartate/asparagine transport ATP-binding protein BztD - Rhodobacter capsulatus (strain ATCC BAA-309 / NBRC 16581 / SB1003) - Cell membrane / Peripheral membrane protein
PMIDs: 8809753
Pfam: PF00497, PF00528, PF00005

3.A.1.3.8  General L-amino acid porter; transports basic and acidic amino acids preferentially, but also transports aliphatic amino acids (catalyzes both uptake and efflux)ProteobacteriaAapJQMP of Rhizobium leguminosarum AapJ (R) AapQ (M) AapM (M) AapP (C)
Substrates: alpha-amino acid
Proteins: aapJ (Q52812) - General L-amino acid-binding periplasmic protein AapJ - Rhizobium johnstonii (strain DSM 114642 / LMG 32736 / 3841) (Rhizobium leguminosarum bv. viciae); aapQ (Q52813) - General L-amino acid transport system permease protein AapQ - Rhizobium johnstonii (strain DSM 114642 / LMG 32736 / 3841) (Rhizobium leguminosarum bv. viciae); aapM (Q52814) - General L-amino acid transport system permease protein AapM - Rhizobium johnstonii (strain DSM 114642 / LMG 32736 / 3841) (Rhizobium leguminosarum bv. viciae) - 8 TMS - Cell inner membrane / Multi-pass membrane protein; aapP (Q52815) - General L-amino acid transport ATP-binding protein AapP - Rhizobium johnstonii (strain DSM 114642 / LMG 32736 / 3841) (Rhizobium leguminosarum bv. viciae)
PMIDs: 8898392, 16640791
Pfam: PF00497, PF00528, PF00005

3.A.1.3.9  Glutamate porterActinobacteriaGluABCD of Corynebacterium glutamicum GluA (C) GluB (R) GluC (M) GluD (M)
Substrates: glutamate(2-)
Proteins: gluB (P48242) - Glutamate-binding protein GluB - Corynebacterium glutamicum (strain ATCC 13032 / DSM 20300 / JCM 1318 / BCRC 11384 / CCUG 27702 / LMG 3730 / NBRC 12168 / NCIMB 10025 / NRRL B-2784 / 534) - 1 TMS - Cell membrane / Lipid-anchor; gluA (P48243) - Glutamate transport ATP-binding protein GluA - Corynebacterium glutamicum (strain ATCC 13032 / DSM 20300 / JCM 1318 / BCRC 11384 / CCUG 27702 / LMG 3730 / NBRC 12168 / NCIMB 10025 / NRRL B-2784 / 534) - Cell membrane / Peripheral membrane protein; gluC (P48244) - Glutamate transport system permease protein GluC - Corynebacterium glutamicum (strain ATCC 13032 / DSM 20300 / JCM 1318 / BCRC 11384 / CCUG 27702 / LMG 3730 / NBRC 12168 / NCIMB 10025 / NRRL B-2784 / 534) - 5 TMS - Cell membrane / Multi-pass membrane protein; gluD (P48245) - Glutamate transport system permease protein GluD - Corynebacterium glutamicum (strain ATCC 13032 / DSM 20300 / JCM 1318 / BCRC 11384 / CCUG 27702 / LMG 3730 / NBRC 12168 / NCIMB 10025 / NRRL B-2784 / 534) - 5 TMS - Cell membrane / Multi-pass membrane protein
PMIDs: 7868586, 12948626
Pfam: PF00005, PF00497, PF00528

3.A.1.3.10  Cystine/diaminopimelateProteobacteriaCys/Dap porter of E. coli CysX (R) CysY (M) CysZ (C)
Substrates: 7,8-diaminononanoic acid, cystine
Proteins: tcyJ (P0AEM9) - L-cystine-binding protein TcyJ - Escherichia coli (strain K12) - 1 TMS - Periplasm; tcyL (P0AFT2) - L-cystine transport system permease protein TcyL - Escherichia coli (strain K12) - 5 TMS - Cell inner membrane / Multi-pass membrane protein; tcyN (P37774) - L-cystine transport system ATP-binding protein TcyN - Escherichia coli (strain K12) - Cell inner membrane / Peripheral membrane protein
PMIDs: 8550423, 9097040, 9278503, 16738553, 8450713, 9298646, 8774726, 15919996, 3515318, 7984428
Pfam: PF00497, PF00528, PF00005

3.A.1.3.11  Arginine/ornithine (but not lysine) porterProteobacteriaAotJQMP of Pseudomonas aeruginosa AotJ (R) AotQ (M) AotM (M) AotP (C)
Substrates: ornithine, arginine
Proteins: aotP (O30506) - Arginine/ornithine transport ATP-binding protein AotP - Pseudomonas aeruginosa (strain ATCC 15692 / DSM 22644 / CIP 104116 / JCM 14847 / LMG 12228 / 1C / PRS 101 / PAO1) - Cell inner membrane / Peripheral membrane protein; aotJ (O50181) - AotJ aka PA0888 - Pseudomonas aeruginosa - 1 TMS - Cell inner membrane / Peripheral membrane protein; O50182 - AotQ - Pseudomonas aeruginosa - 5 TMS - Membrane / Multi-pass membrane protein; aotM (O50183) - AotP aka AotM aka PA0890 - Pseudomonas aeruginosa - 5 TMS - Membrane / Multi-pass membrane protein
PMIDs: 9791103, 10984043, 9286980
Pfam: PF00005, PF00497, PF00528

3.A.1.3.12  Arginine/lysine/histidine/glutamine porterCyanobacteriaBgtAB of Synechocystis PCC6803 BgtA (C) BgtB (R-M)
Substrates: lysine, arginine, glutamine, histidine
Proteins: P73544 - BgtB aka GLNH aka SLL1270 - Synechocystis sp - 6 TMS - Membrane / Multi-pass membrane protein; P73721 - BgtA aka SLR1735 - Synechocystis sp - Membrane / Multi-pass membrane protein
PMIDs: 8905231
Pfam: PF00005, PF00528, PF00497

3.A.1.3.13  Uptake system for L-cystine (Km=2.5 μM), L-cystathionine, L-djenkolate, and S-methyl-L-cysteine (Burguière et al., 2004, Burguière et al., 2005)
Example: TcyJKLMN (YtmJKLMN) of Bacillus subtilis TcyJ (R) (NP_390816) TcyK (R) (O34852) TcyL (M) (O34315) TcyM (M) (O34931) TcyN (C) (O34900) [Firmicutes]
Substrates: L-djenkolic acid, S-methylcysteine, cystathionine
Proteins: tcyL (O34315) - L-cystine transport system permease protein TcyL - Bacillus subtilis (strain 168) - 5 TMS - Cell membrane / Multi-pass membrane protein; tcyJ (O34406) - L-cystine-binding protein TcyJ - Bacillus subtilis (strain 168) - 1 TMS - Cell membrane / Lipid-anchor; tcyK (O34852) - L-cystine-binding protein TcyK - Bacillus subtilis (strain 168) - 1 TMS - Cell membrane / Lipid-anchor; tcyN (O34900) - L-cystine import ATP-binding protein TcyN - Bacillus subtilis (strain 168) - Cell membrane / Peripheral membrane protein; tcyM (O34931) - L-cystine transport system permease protein TcyM - Bacillus subtilis (strain 168) - 5 TMS - Cell membrane / Multi-pass membrane protein
Structures: 2O1M
PMIDs: 9387221, 9384377, 12193636, 15262924
Pfam: PF00497, PF00528, PF00005

3.A.1.3.14  Uptake system for L-cystine (Burguière et al., 2004)
Example: TcyABC (YckKJI) of Bacillus subtilis TcyA (R) (P42199) TcyB (M) (P42200) TcyC (C) (P39456) [Firmicutes]
Substrates: cystine
Proteins: tcyC (P39456) - L-cystine import ATP-binding protein TcyC - Bacillus subtilis (strain 168) - Cell membrane / Peripheral membrane protein; tcyA (P42199) - L-cystine-binding protein TcyA - Bacillus subtilis (strain 168) - 1 TMS - Cell membrane / Lipid-anchor; tcyB (P42200) - L-cystine transport system permease protein TcyB - Bacillus subtilis (strain 168) - 5 TMS - Cell membrane / Multi-pass membrane protein
PMIDs: 7551042, 8969502, 9384377, 19383706, 15262924, 8407792, 8355609
Pfam: PF00497, PF00528, PF00005

3.A.1.3.15  Putative uptake system for arginine, YqiXYZ (Sekowska et al., 2001)
Example: YqiXYZ of Bacillus subtilis YqiX (R) (P54535) YqiY (M) (P54536) YqiZ (C) (P54537) [Bacteria]
Substrates: arginine
Proteins: artP (P54535) - Arginine-binding extracellular protein ArtP - Bacillus subtilis (strain 168) - 1 TMS - Cell membrane / Lipid-anchor; artQ (P54536) - Arginine transport system permease protein ArtQ - Bacillus subtilis (strain 168) - 5 TMS - Cell membrane / Multi-pass membrane protein; artM (P54537) - Arginine transport ATP-binding protein ArtM - Bacillus subtilis (strain 168) - Cell membrane / Peripheral membrane protein
PMIDs: 8969508, 9384377, 11423008
Pfam: PF00497, PF00528, PF00005

3.A.1.3.16  Uptake system for glutamate and aspartate (Leon-Kempis et al., 2006)ProteobacteriaPEB1 transport system Campylobacter jejuni PEB1a (R) (Q0P9X8) PED1b (M) (A1VZQ3) PEB1c (C) (A3ZI83)
Substrates: glutamate(2-), aspartate(2-)
Proteins: A1VZQ3 - PEP1B; A3ZI83 - PEB1C; peb1A (Q0P9X8) - Major cell-binding factor - Campylobacter jejuni subsp. jejuni serotype O:2 (strain ATCC 700819 / NCTC 11168) - 1 TMS - Cell surface; EAQ71872.1 - amino acid ABC transporter, permease protein PEB1 - Campylobacter jejuni subsp. jejuni 81-176 - 5 TMS
Structures: 2V25
PMIDs: 10688204, 1885571
Pfam: PF00497, PF00005, PF00528

3.A.1.3.17  Basic amino acid uptake transporter, BgtAB (BgtA is shared with NatFGH/BgtA; 3.A.1.3.18; Pernil et al., 2008)CyanobacteriaBgtAB of Anabaena sp. PCC7120 BgtA (C) (Q8YPM6) BgtB (R-M) (Q8YSA2)
Substrates: lysine, arginine, histidine
Protein: Q8YSA2 - BgtB - Anabaena sp. (strain PCC 7120) - 6 TMS - Membrane / Multi-pass membrane protein
PMIDs: 11759840
Pfam: PF00528, PF00497

3.A.1.3.18  Acidic and neutral amino acid uptake transporter NatFGH/BgtA. BgtA is shared with BgtAB (3.A.1.3.17; Pernil et al., 2008)CyanobacteriaNatFGH-BgtA of Anabaena sp. PCC7120 BgtA (C) (Q8YPM6) NatF (R) (Q8YPM9) NatG (M) (Q8YPM8) NatH (M) (Q8YPM7)
Substrates: alpha-amino acid
Proteins: Q8YPM7 - NatH - Anabaena sp. (strain PCC 7120) - 11 TMS - Membrane / Multi-pass membrane protein; Q8YPM8 - NatG - Anabaena sp. (strain PCC 7120) - 6 TMS - Membrane / Multi-pass membrane protein; Q8YPM9 - NatF - Anabaena sp. (strain PCC 7120) - 1 TMS - Membrane / Multi-pass membrane protein
PMIDs: 11759840
Pfam: PF00497, PF00528

3.A.1.3.19  Acidic amino acid uptake porter, AatJMQP (Singh and Röhm, 2008)
Example: AatJMQP of Pseudomonas putida AatJ (R) Q88NY2 AatM (M) Q88NY3 AatQ (M) Q88NY4 AatP (C) Q88NY5 [Bacteria]
Substrates: glutamate(2-), aspartate(2-), asparagine, glutamine
Proteins: Q88NY2 - PP1071 - Pseudomonas putida (strain KT2440) - 1 TMS - Membrane / Multi-pass membrane protein; Q88NY3 - PP1070 - Pseudomonas putida (strain KT2440) - 5 TMS - Membrane / Multi-pass membrane protein; Q88NY4 - PP1069 - Pseudomonas putida (strain KT2440) - 5 TMS - Membrane / Multi-pass membrane protein; Q88NY5 - PP1068 - Pseudomonas putida (strain KT2440) - Membrane / Multi-pass membrane protein
PMIDs: 12534463
Pfam: PF00497, PF00528, PF00005

3.A.1.3.20  The ectoine/hydroxyectoine uptake porter, EhuABCD (Crystal structure of EhuB has been determined; Hanekop et al., 2007)BacteriaEhuABCD of Sinorhizobium meliloti EhuA (C) Q92WC9 EhuB (R) Q92WC8 EhuC (M) Q92WC7 EhuD (M) Q92WC6
Substrates: lysine
Proteins: Q9A1H0 - Putative glutamine-binding periplasmic protein - streptococcus pyogenes serotype m1 - 5 TMS - Membrane / Multi-pass membrane protein; Q9A1H1 - Amino acid transport ATP-binding protein - streptococcus pyogenes serotype m1 - Membrane / Multi-pass membrane protein
PMIDs: 11296296, 16088826
Pfam: PF00528, PF00497, PF00005

3.A.1.3.21  The putative lysine uptake system, LysXY
Example: LysXY of Streptococcus pyogenes LysX (R-M) (Q9A1H0) LysY (C) (Q9A1H1) [Bacteria]
Substrates: trans-4-hydroxy-L-proline
Proteins: Q9I488 - Amino acid ABC transporter ATP binding protein - Streptococcus pyogenes; Q9I487 - Amino acid ABC transporter membrane protein - Streptococcus pyogenes; PA1260 (Q9I484) - Amino acid ABC transporter periplasmic binding protein - Pseudomonas aeruginosa (strain ATCC 15692 / PAO1 / 1C / PRS 101 / LMG 12228) - 1 TMS

3.A.1.3.22  Amino acid transporter, AatJMQP. Probably transports L-glutamic acid, D-glutamine acid, L-glutamine and N-acetyl L-glutamic acid (Johnson et al. 2008). Very similar to 3.A.1.3.19 of P. putida
Example: AatJMQP of Pseudomonas aeruginosa AatJ (R) (Q9I402) AatM (M) (Q9I403) AatQ (M) (Q9I404) AatP (C) (Q9I405) [Proteobacteria]
Substrates: N-acetyl-L-glutamic acid, glutamic acid, glutamine
Proteins: PA1342 (Q9I402) - L-glutamate/L-aspartate-binding protein - Pseudomonas aeruginosa (strain ATCC 15692 / DSM 22644 / CIP 104116 / JCM 14847 / LMG 12228 / 1C / PRS 101 / PAO1) - 1 TMS; PA1341 (Q9I403) - Amino acid ABC transporter membrane protein - Pseudomonas aeruginosa (strain ATCC 15692 / PAO1 / 1C / PRS 101 / LMG 12228) - 5 TMS - Membrane / Multi-pass membrane protein; PA1340 (Q9I404) - Amino acid ABC transporter membrane protein - Pseudomonas aeruginosa (strain ATCC 15692 / PAO1 / 1C / PRS 101 / LMG 12228) - 5 TMS - Membrane / Multi-pass membrane protein; PA1339 (Q9I405) - Amino acid ABC transporter ATP binding protein - Pseudomonas aeruginosa (strain ATCC 15692 / PAO1 / 1C / PRS 101 / LMG 12228)

3.A.1.3.23  Amino acid transporter, PA5152-PA5155. Probably transports numerous amino acids including lysine, arginine, histidine, D-alanine and D-valine (Johnson et al. 2008). Regulated by ArgR.
Example: PA5152-PA5144 of Pseudomonas aeruginosa PA5152 (C) (Q9HU32) PA5153 (R) (Q9HU31) PA5154 (M) (Q9HU30) PA5155 (M) (Q9HU29) 3.A.1.4: The Hydrophobic Amino Acid Uptake Transporter (HAAT) Family [Proteobacteria]
Substrates: lysine, alanine, arginine, histidine, valine
Proteins: PA5152 (Q9HU32) - Probable ATP-binding component of ABC transporter - Pseudomonas aeruginosa (strain ATCC 15692 / PAO1 / 1C / PRS 101 / LMG 12228); PA5153 (Q9HU31) - Amino acid (Lysine/arginine/ornithine/histidine/octopine) ABC transporter periplasmic binding protein - Pseudomonas aeruginosa (strain ATCC 15692 / PAO1 / 1C / PRS 101 / LMG 12228) - 1 TMS; PA5154 (Q9HU30) - Probable permease of ABC transporter - Pseudomonas aeruginosa (strain ATCC 15692 / PAO1 / 1C / PRS 101 / LMG 12228) - 5 TMS - Membrane / Multi-pass membrane protein; PA5155 (Q9HU29) - Amino acid (Lysine/arginine/ornithine/histidine/octopine) ABC transporter membrane protein - Pseudomonas aeruginosa (strain ATCC 15692 / PAO1 / 1C / PRS 101 / LMG 12228) - 5 TMS

3.A.1.3.24  Putative methionine uptake porter, Sco_5260, 5259, 5258. Defects cause impaired sporulation, reduced growth and reduced production of actinorhodin and undecylprodigiosin. Induced by S-adenosylmethionine (Shin et al. 2007).
Example: Sco_5260, 5259, 5258 of Streptomyces coelicolor Sco5260 (R) 320aas (Q9F3K5) Sco5259 (M) 316aas (Q9F3K6) Sco5258 (C) 253aas (Q9F3K7) [Bacteria, Actinobacteria]
Substrates: alpha-amino acid
Proteins: Q9F3K5 - Secreted protein - Streptomyces coelicolor (strain ATCC BAA-471 / A3(2) / M145) - 1 TMS; Q9F3K6 - Permease - Streptomyces coelicolor (strain ATCC BAA-471 / A3(2) / M145) - 6 TMS; Q9F3K7 - ATP-binding protein - Streptomyces coelicolor (strain ATCC BAA-471 / A3(2) / M145)

3.A.1.3.25  Glutamine transporter, GlnQP. Takes up glutamine, asparagine and glutamate which compete for each other for binding to the substrate/transmembrane protein constituent of the system (Fulyani et al. 2015). Tandem substrate binding domains differ in substrate specificity and affinity, allowing cells to efficiently accumulate different amino acids via a single ABC transporter. Analysis revealed the roles of individual residues in determining the substrate affinity (Fulyani et al. 2013). Protein-protein interactions and conformational states were studied simultaneously using PIFE-FRET (Ploetz et al. 2021).
Example: GlnPQ of Lactococcus lactis subsp. cremoris (Streptococcus cremoris) [Bacteria, Firmicutes]
Substrates: glutamate(2-), asparagine, glutamine
Proteins: Q9CES4 - Glutamine ABC transporter ATP-binding protein - Lactococcus lactis subsp. lactis (strain IL1403); Q9CES5 - Glutamine ABC transporter permease and substrate binding protein protein - Lactococcus lactis subsp. lactis (strain IL1403) - 6 TMS
Structures: 4KPT, 4KQP, 4KR5, 4LA9, 6FXG, 6H30

3.A.1.3.26  The putative polar amino acid uptake porter, YhdWXYZ. Probably under NtrBC transcriptional control (Jiang et al. 2006).
Example: YhdWXYZ of E. coli YhdW (R) YhdX (M) YhdY (M) YhdZ (C) [Bacteria, Proteobacteria]
Substrates: L-threonine, asparagine, glutamine, serine, histidine, tyrosine
Proteins: yhdW (P45766) - Putative amino-acid ABC transporter-binding protein YhdW - Escherichia coli (strain K12) - 1 TMS - Periplasm; yhdX (P45767) - Putative amino-acid ABC transporter permease protein YhdX - Escherichia coli (strain K12) - 8 TMS; yhdY (P45768) - Inner membrane amino-acid ABC transporter permease protein YhdY - Escherichia coli (strain K12) - 8 TMS; yhdZ (P45769) - Uncharacterized amino-acid ABC transporter ATP-binding protein YhdZ - Escherichia coli (strain K12)

3.A.1.3.27  Basic amino acid uptake porter, ArtIQ2N2. Transports Arginine, lysine and histidine. Several 3-d structures have been solved (4YMS, 4YMT, 4YMU, etc., Yu et al. 2015). These revealed one binding site for substrate per ArtQ monomer. Heuveling et al. 2018 then showed that in the close homologue, ArtMP of Geobacillus stearothermophilus, that just one of these two sites needed to bind substrate to get transport.
Example: ArtIQ2N2 of Caldanaerobacter subterraneus subsp. tengcongensis (Thermoanaerobacter tengcongensis) ArtI (R) ArtQ (M) ArtN (C) [Bacteria, Firmicutes]
Substrates: lysine, arginine, histidine
Protein: Q8RCC4 - ABC-type amino acid transport system, periplasmic component - Caldanaerobacter subterraneus subsp. tengcongensis (strain DSM 15242 / JCM 11007 / NBRC 100824 / MB4) - 1 TMS
Structures: 4YMX

3.A.1.3.28  Putative amino acid uptake porter, YckIJK; deletion of YckK (substrate binding protein) increases sensitivity to the antimicrobial peptide, cecropin (Chen et al. 2015).
Example: YckIJK of Haemophilus psarasuis YckI (C) YckJ (M) YckK (R) [Bacteria, Proteobacteria]
Substrates: alpha-amino acid
Proteins: B8F896 - Amino acid ABC transporter, substrate-binding protein - Haemophilus parasuis serovar 5 (strain SH0165) - 1 TMS; B8F897 - ABC-type amino acid transport system, permease component - Haemophilus parasuis serovar 5 (strain SH0165) - 5 TMS; B8F898 - ABC-type amino acid transport system, ATPase component - Haemophilus parasuis serovar 5 (strain SH0165)

3.A.1.3.29  Histidine/Arginine/Lysine (basic amino acid) uptake porter, HisJ/ArgT/HisP/HisM/HisQ [R, R, C, M, M, respectively] (Gilson et al. 1982). HisJ binds L-His (preferred), but 1-methyl-L-His and 3-methyl-L-His also bind, while the dipeptide carnosine binds weakly; D-histidine and the histidine degradation products, histamine, urocanic acid and imidazole do not bind. L-Arg, homo-L-Arg, and post-translationally modified methylated Arg-analogs also bind with the exception of symmetric dimethylated-L-Arg. L-Lys and L-Orn show weaker interactions with HisJ and methylated and acetylated Lys variants show poor binding.The carboxylate groups of these amino acids and their variants are essential (Paul et al. 2016).
Example: Basic amino acid transporter of E. coli [Bacteria, Proteobacteria]
Substrates: lysine, arginine, histidine
Proteins: hisJ (P0AEU0) - Histidine-binding periplasmic protein - Escherichia coli (strain K12); hisP (P07109) - Histidine/lysine/arginine/ornithine transport ATP-binding protein HisP - Escherichia coli (strain K12) - Cell inner membrane / Peripheral membrane protein; hisM (P0AEU3) - Histidine/lysine/arginine/ornithine transport system permease protein HisM - Escherichia coli (strain K12) - 5 TMS; hisQ (P52094) - Histidine/lysine/arginine/ornithine transport system permease protein HisQ - Escherichia coli (strain K12); argT (P09551) - Lysine/arginine/ornithine-binding periplasmic protein - Escherichia coli (strain K12) - 1 TMS - Periplasm
Structures: 1HSL
PMIDs: 9205837, 9278503, 16738553, 3040734, 9298646
Pfam: PF00497

3.A.1.3.30  Putative ABC amino acid uptake porter with 3 constituents. The membrane protein is different from other members of this subfamily in having 10 TMSs in a 3 + 2 + 3 + 2 TMS arrangement with a probable 5 TMS duplication), and the receptor has two TMSs at the N- and C-termini.
Example: 3.A.1.4: The Hydrophobic Amino Acid Uptake Transporter (HAAT) Family [Archaea, Candidatus Heimdallarchaeota, Putative amino acid uptake porter of Candidatus Heimdallarchaeota archaeon LC_3 (marine sediment metagenome) OLS25600, R, 372 aas, 2 TMSs, N- and C-terminal OLS25601, M, 472 aas, 10 TMSs OLS25602, C, 251 aas, 0 TM]
Proteins: OLS25600 - OLS25600.1 Cystine-binding periplasmic protein precursor - Candidatus Heimdallarchaeota archaeon LC_3 - 2 TMS; OLS25601 - OLS25601.1 Inner membrane amino-acid ABC transporter permease protein YecS - Candidatus Heimdallarchaeota archaeon LC_3 - 10 TMS; OLS25602 - OLS25602.1 Glutamine transport ATP-binding protein GlnQ - Candidatus Heimdallarchaeota archaeon LC_3

Subfamily 3.A.1.4: The Hydrophobic Amino Acid Uptake Transporter (HAAT) Family

3.A.1.4.1  Leucine; leucine/isoleucine/valine porter (also transports phenylalanine and tyrosine; Koyanagi et al., 2004)ProteobacteriaLivK (leucine-specific receptor)-LivJ (Leu/Ile/Val receptor)-LivHMGF of E. coli LivJ (R) LivK (R) LivH (M) LivM (M) LivG (C) LivF (C)
Substrates: L-isoleucine, leucine, valine, phenylalanine, tyrosine
Proteins: livK (P04816) - Leucine-specific-binding protein - Escherichia coli (strain K12) - 1 TMS - Periplasm; livG (P0A9S7) - High-affinity branched-chain amino acid transport ATP-binding protein LivG - Escherichia coli (strain K12) - Cell inner membrane / Multi-pass membrane protein; livJ (P0AD96) - Leu/Ile/Val-binding protein - Escherichia coli (strain K12) - 1 TMS - Periplasm; livH (P0AEX7) - High-affinity branched-chain amino acid transport system permease protein LivH - Escherichia coli (strain K12) - 9 TMS - Cell inner membrane / Multi-pass membrane protein; livM (P22729) - High-affinity branched-chain amino acid transport system permease protein LivM - Escherichia coli (strain K12) - 10 TMS - Cell inner membrane / Multi-pass membrane protein; livF (P22731) - High-affinity branched-chain amino acid transport ATP-binding protein LivF - Escherichia coli (strain K12) - Cell inner membrane / Multi-pass membrane protein
Structures: 1Z15, 1Z16, 1Z17, 1Z18, 2LIV, 1USG, 1USI, 1USK, 2LBP
PMIDs: 3891753, 4077929, 2195019, 8041620, 9278503, 16738553, 328304, 9298646, 2649682, 6990419, 2649683, 3009409, 15919996
Pfam: PF01094, PF02653, PF11862, PF00005

3.A.1.4.2  Leucine/proline/alanine/serine/glycine (and possibly histidine) porterCyanobacteriaNatA-E neutral amino acid porter of Synechocystis sp.PCC6803 NatA (C) NatB (R) NatC (M) NatD (M) NatE (C)
Substrates: glycine, alanine, proline, serine, histidine, leucine
Proteins: P73650 - NatE aka LivF aka SLR1881 - Synechocystis; P74318 - NatD aka LivH aka SLR0949 - Synechocystis sp - 7 TMS - Cell inner membrane / Multi-pass membrane protein; P74455 - NatC aka SLL0146 - Synechocystis sp - 11 TMS - Cell inner membrane / Multi-pass membrane protein; Q55164 - NatA aka BRAF aka SLR0467 - Synechocystis; Q55387 - NatB aka SLR0559 - Synechocystis sp - 1 TMS - Cell inner membrane / Multi-pass membrane protein
PMIDs: 8905231
Pfam: PF00005, PF01094, PF02653